Relations of Homo sapiens FAM210B in Comparative Toxicogenomics Database, through Pathway Commons
Pathway Commons computed the links between genes from records about chemicals. Many just mean that two genes share a chemical or a treatment in the cited papers.

FAM210B has its expression controlled by INS [PMID 28628672]; NOG [PMID 27188386]; TGFB1 [PMID 30165855].
FAM210B has its state changed by AQP7 [PMID 11972053, 32406909]; AQP9 [PMID 11972053, 19341753, 32406909]; AS3MT [PMID 28537708, 32406909]; CTSL [PMID 23968587, 32406909]; GSTO1 [PMID 16930657, 32406909]; PNP [PMID 12928150, 19248796, 32406909]; SLCO1B1 [PMID 16479312, 32406909].
FAM210B is affected by 17beta-estradiol [PMID 30165855]; 3-isobutyl-1-methyl-7H-xanthine [PMID 28628672]; Bisphenol B [PMID 34186270]; N(alpha)-methyl-L-tryptophan [PMID 31054353]; S-(1,2-dichlorovinyl)-L-cysteine [PMID 35811015]; acrylamide [PMID 32763439]; aflatoxin B1 [PMID 21641981]; all-trans-retinoic acid [PMID 33167477]; arsenite(3-) [PMID 23974009, 32406909]; benzo[a]pyrene [PMID 21871943, 26238291, 27901495]; benzo[a]pyrene diol epoxide I [PMID 26238291]; bisphenol A [PMID 25181051, 28628672, 33670352]; cadmium dichloride [PMID 25596134]; carbamazepine [PMID 25979313]; chloroacetaldehyde [PMID 25596134]; cidofovir anhydrous [PMID 25596134]; cisplatin [PMID 27392435]; cobalt dichloride [PMID 19320972]; copper(II) sulfate [PMID 19549813]; cosmetic [PMID 33325755]; coumestrol [PMID 19167446]; cyclosporin A [PMID 20106945, 25562108, 25596134, 27989131]; daidzein [PMID 27424125]; daidzein 7-O-beta-D-glucoside [PMID 27424125]; dexamethasone [PMID 28628672].
FAM210B is affected by dicrotophos [PMID 28302478]; dimethylarsinous acid [PMID 23487506]; dioxygen [PMID 25596134]; dorsomorphin [PMID 27188386]; entinostat [PMID 27188386]; ethyl methanesulfonate [PMID 23649840]; flame retardant [PMID 33325755]; genistein [PMID 27424125]; genistein 7-O-beta-D-glucoside [PMID 27424125]; glycitein [PMID 27424125]; glycitin [PMID 27424125]; hydralazine [PMID 17183730]; ibuprofen [PMID 25596134]; ifosfamide [PMID 25596134]; indometacin [PMID 28628672]; lipopolysaccharide [PMID 35811015]; nickel atom [PMID 25583101]; paracetamol [PMID 22230336]; perfluorooctanoic acid [PMID 33325755]; phenylmercury acetate [PMID 26272509, 27188386]; phytoestrogen [PMID 33325755]; plasticiser [PMID 33325755]; sunitinib [PMID 31533062]; temozolomide [PMID 31758290]; trichostatin A [PMID 26272509, 27188386].
FAM210B is affected by tunicamycin [PMID 22378314]; urethane [PMID 28818685]; valproic acid [PMID 17183730, 23179753, 25979313, 27188386, 28001369].
FAM210B is in a complex with G3BP1.